Caption: IGF-1: insulin-like growth facter-1, PI3K: phosphoinositide 3-kinase, Akt: protein kinase B, mTOR: mechanistic target of rapamycin, S6K: p70 S6 kinase.
Paper: Thermal stress affects proliferation and differentiation of turkey satellite cells through the mTOR/S6K pathway in a growth-dependent manner. Jiahui Xu, et al. PLoS One. 2022;17(1):e0262576. PMC8758067, F9
Pathway figure: Heat stress-induced IGF-1 regulating SC proliferation and protein synthesis through mTOR/S6K pathway
